Organism: Homo sapiens

Regulation collected from pathway and interaction resources:
1. TP53 (Cellular tumor antigen p53) induces transcription of [this gene product] [ExTRI, TRRUST, DoRothEA confidence D; PMID 19244234, 8642300]
2. HNF1A (Hepatocyte nuclear factor 1-alpha) regulates transcription of [this gene product] [HOCOMOCO, JASPAR, PAZAR, DoRothEA confidence C; PMID 11544200]
3. Binding partners, no direction known: ACTA1 [HINT, HPRD, Lit-BM-17, SPIKE; PMID 12048248, 12554937, 7703225, 12119014]; CDC73 [HPRD, SPIKE; PMID 16169070]; [this gene product] [HINT, HPRD; PMID 11799400, 12048248]; LRIF1 [HPRD, SPIKE; PMID 16169070]; SERF2 [HPRD, SPIKE; PMID 16169070, 16713569]

Intercellular roles and location: extracellular, intracellular, ligand, secreted

Target: GC
Identifier: P02774
Protein name: Vitamin D-binding protein